Subunit: REPS1
Organism: Homo sapiens

Complexes listed under this subunit:
Rab11-Fip2-Reps1 complex: RAB11FIP2, REPS1 [Compleat; PMID 12364336]